Simplified 5-ALA metabolic pathway
Fluorescence-Guided Resection of GL261 Red-FLuc and TRP-mCherry-FLuc Mouse Glioblastoma Tumors. Louis T. Rodgers, et al. Cancers (Basel). 2025 Mar;17(5). PMC11898961, F1

Simplified 5-ALA metabolic pathway. Exogenous 5-ALA enters cells via the transporters peptide transporter 1 (PEPT1) and peptide transporter 2 (PEPT2). Endogenous 5-ALA is synthesized from succinyl-CoA and glycine in the mitochondria. Once inside the cell, 5-ALA is converted into porphobilinogen by ALA dehydratase (ALAD). Porphobilinogen is converted into coproporphyrinogen III through a series of enzymatic reactions beginning with porphobilinogen deaminase (PBGD). Coproporphyrinogen III is translocated from the cytoplasm into the mitochondria by the transporter ABCB6. Protoporphyrin IX (PPIX) is produced following a series of enzymatic reactions and converted into heme by ferrochelatase (FECH). The excitation and emission wavelengths of PPIX, approximately 400–630 nm and 630–710 nm, respectively, contribute to its utility as an optical imaging agent. Figure created with BioRender.com; accessed on 19 February 2025)

Automatic matches of the figure's words to Homo sapiens gene names (unchecked): ALAD, ABCB6, FECH
